Increase, DNA double-strand breaks leads to Increase, Caspase transcription
Key event relationship 3099, AOP-Wiki
Upstream event: Increase, DNA double-strand breaks
Downstream event: Increase, Caspase transcription

Part of:
- DNA methyltransferase inhibition leading to population decline (3) (AOP 338)